SLC26A3 protein (gene SLC26A3, UniProt A4IFH8, BMDBP01354)

Organism: Bos taurus
Type: enzyme
General function: Inorganic ion transport and metabolism
Specific function: Chloride/bicarbonate exchanger.

Associated metabolites:
Sulfate